ginkgolic acid
Rattus norvegicus, Comparative Toxicogenomics Database, MeSH C112485

Ginkgolic acid affects the expression of protein:
- Alb, Gpt (PMID 28564578)
